Organism: Saccharomyces cerevisiae S288C
EC: 2.1.1.41
General function: Involved in methyltransferase activity
Specific function: Catalyzes the methyl transfer from S-adenosyl-methionine to the C-24 of zymosterol to form fecosterol

## Reactions
zymosterol + S-Adenosyl-L-methionine => 24-methylidene-5alpha-cholest-8-en-3beta-ol + S-Adenosylhomocysteine + hydron
zymosterol + S-Adenosylmethionine => 24-methylidene-5alpha-cholest-8-en-3beta-ol + S-Adenosylhomocysteine + hydron

## Pathways
Cholesterol biosynthesis and metabolism CE(10:0) (PW002545); Cholesterol biosynthesis and metabolism CE(12:0) (PW002548); Cholesterol biosynthesis and metabolism CE(14:0) (PW002544); Cholesterol biosynthesis and metabolism CE(16:0) (PW002550); Cholesterol biosynthesis and metabolism CE(18:0) (PW002551); Steroid biosynthesis (ec00100)

## Metabolites
S-Adenosylhomocysteine; S-Adenosylmethionine; S-Adenosyl-L-methionine; 24-methylidene-5alpha-cholest-8-en-3beta-ol; zymosterol; hydron

## Gene Ontology
Function: catalytic activity; transferase activity; transferase activity, transferring one-carbon groups; methyltransferase activity
Process: metabolic process; primary metabolic process; lipid metabolic process; steroid metabolic process; steroid biosynthetic process

## References
PMID 8203167, PMID 8038180, PMID 9169872, PMID 2060792, PMID 9298649, PMID 11875433, PMID 14562106, PMID 15522820, PMID 15995173, PMID 18407956

Protein: Sterol 24-C-methyltransferase (ERG6, YML008C, UniProt P25087); also called Delta(24)-sterol C-methyltransferase